# SSTR1-SSTR2 complex

Organism: Homo sapiens
Source: CORUM
Cell line: LNCaP cells
Purification: coimmunoprecipitation
Reference: PMID 20876239

Subunits (2):
- SSTR1 (somatostatin receptor 1): Somatostatin receptor type 1
- SSTR2 (somatostatin receptor 2): Somatostatin receptor type 2

Functions: G protein-coupled receptor signaling pathway; somatostatin signaling pathway
